Data on one enzyme class from the literature (BRENDA)
Reaction: 1-pyrroline-4-hydroxy-2-carboxylate + H2O = 2,5-dioxopentanoate + NH3

Singh, R.M.M.; Adams, E. Enzymatic deamination of DELTA1-pyrroline-4-hydroxy-2carboxylate to 2,5-dioxovalerate (alpha-ketoglutaric semialdehyde) (1965), J. Biol. Chem., 240, 4344-4351.
Organisms: Pseudomonas putida
Natural substrates and products: L-1-pyrroline-4-hydroxy-2-carboxylate + H2O => 2,5-dioxopentanoate + NH3
Substrates and products: D-1-pyrroline-4-hydroxy-2-carboxylate + H2O => 2,5-dioxopentanoate + NH3
Inhibitors (-): Ag+ (0.01 mM); Cu2+ (0.01 mM); Hg2+ (0.01 mM); p-mercuribenzoate (1 mM, 85% inhibition)
KM: 1.4 mM for 1-pyrroline-4-hydroxy-2-carboxylate
Specific activity: 4.78 µmol/min/mg
Molecular weight: 62000 Da (ultracentrifugation)
pH optimum: 6.5-7.5
pH range: 6-9 (below pH 6 rapid decomposition of substrate)
Temperature optimum: 37 °C
Temperature range: 40 °C
Thermal stability: 70 °C (fraction IV, 5 min, 10% loss in activity)
Storage: -15°C, fraction IV, at least one month; 25°C,fraction IV, at least three hours

Singh, R.M.; Adams, E. Isolation and identification of 2,5-dioxovalerate, an intermediate in the bacterial oxidation of hydroxyproline (1965), J. Biol. Chem., 240, 4352-4356.
Organisms: Pseudomonas putida
Natural substrates and products: L-1-pyrroline-4-hydroxy-2-carboxylate + H2O => 2,5-dioxopentanoate + NH3

Adams, E. Enzymes and intermediates of hydroxyproline degradation (1971), Methods Enzymol., 17, 266-306.
Organisms: Pseudomonas putida
Natural substrates and products: L-1-pyrroline-4-hydroxy-2-carboxylate + H2O => 2,5-dioxopentanoate + NH3
Substrates and products: D-1-pyrroline-4-hydroxy-2-carboxylate + H2O => 2,5-dioxopentanoate + NH3
Specific activity: 4.78 µmol/min/mg
Molecular weight: 62000 Da (ultracentrifugation)
pH optimum: 7
Thermal stability: 70 °C (fraction III, 5 min, slight loss in activity)
Storage: -15°C, fraction II, at least one month

Koo, P.H.; Adams, E. alpha-Ketoglutaric semialdehyde dehydrogenase of Pseudomonas (1974), J. Biol. Chem., 249, 1704-1716.
Organisms: Pseudomonas putida
Subunits: part of the glucarate- and hydroxyproline-induced KGSA dehydrogenase

Watanabe, S.; Morimoto, D.; Fukumori, F.; Shinomiya, H.; Nishiwaki, H.; Kawano-Kawada, M.; Sasai, Y.; Tozawa, Y.; Watanabe, Y. Identification and characterization of D-hydroxyproline dehydrogenase and DELTA1-pyrroline-4-hydroxy-2-carboxylate deaminase involved in novel L-hydroxyproline metabolism of bacteria: metabolic convergent evolution (2012), J. Biol. Chem., 287, 32674-32688.
Organisms: Pseudomonas putida, Pseudomonas putida KT 2442
Natural substrates and products: 1-pyrroline-4-hydroxy-2-carboxylate + H2O <=> 2,5-dioxopentanoate + NH3 [Pseudomonas putida, Pseudomonas putida KT 2442]
Inhibitors (-): L-2-oxo-3-deoxyarabinonate (competitive inhibition) [Pseudomonas putida]; pyruvate (competitive inhibition) [Pseudomonas putida]
Ki: 0.492 mM for pyruvate (at pH 8.0 and 30°C) [Pseudomonas putida]; 0.592 mM for L-2-oxo-3-deoxyarabinonate (at pH 8.0 and 30°C) [Pseudomonas putida]
KM: 0.693 mM for 1-pyrroline-4-hydroxy-2-carboxylate (at pH 8.0 and 30°C) [Pseudomonas putida]
kcat: 1.19 s-1 for 1-pyrroline-4-hydroxy-2-carboxylate (at pH 8.0 and 30°C) [Pseudomonas putida]
Function: malfunction (disruption of the enzyme genes leads to loss of growth on L-hydroxyproline (as well as D-hydroxyproline) but not L- and D-proline) [Pseudomonas putida]
Subunits: homooctamer (8 * 35000, His6-tagged protein, SDS-PAGE) [Pseudomonas putida]; homooctamer (8 * 35342, calculated from amino acid sequence) [Pseudomonas putida]
Molecular weight: 35000 Da (8 * 35000, His6-tagged protein, SDS-PAGE) [Pseudomonas putida]; 35342 Da (8 * 35342, calculated from amino acid sequence) [Pseudomonas putida]; 275000 Da (gel filtration) [Pseudomonas putida]
Cloning: expressed in Escherichia coli DH5alpha cells [Pseudomonas putida]
Purification: Ni-NTA column chromatography [Pseudomonas putida]

Enzyme: EC 3.5.4.22: 1-pyrroline-4-hydroxy-2-carboxylate deaminase.
Class: Hydrolases > Acting on carbon-nitrogen bonds, other than peptide bonds > In cyclic amidines
Synonyms: HPC deaminase, DELTA1-pyrroline-4-hydroxy-2-carboxylate deaminase, Pyr4H2C deaminase, LhpC
MetaCyc pathways: trans-4-hydroxy-L-proline degradation II
Watanabe 2012, Names used: DELTA1-pyrroline-4-hydroxy-2-carboxylate deaminase [Pseudomonas putida]; LhpC [Pseudomonas putida]; Pyr4H2C deaminase [Pseudomonas putida]